fludioxonil
Mus musculus, Comparative Toxicogenomics Database, MeSH C108339

Interactions in context:
- fludioxonil binds to and results in increased activity of NR1I2 protein (PMID 33049310)
- fludioxonil binds to and results in increased activity of PPARG protein (PMID 33049310)
- [fludioxonil binds to and results in decreased activity of PTGS2 protein] which results in decreased chemical synthesis of and results in decreased secretion of Prostaglandin D2 (PMID 26359731)

Effects on cell and tissue processes:
- fludioxonil results in increased negative regulation of prostaglandin biosynthetic process, in Sertoli Cells, Cell Line (PMID 26359731)
